Regulator: ETV5 (ETS variant transcription factor 5)
Species: Homo sapiens
Database: CollecTRI2
Regulator class: DNA-binding transcription factor
Content: signed links from curated resources and from text mining of abstracts (ExTRI2); counts in brackets are statements of an increase or a decrease

Activated targets (59):
- TWIST1 (twist family bHLH transcription factor 1): ExTRI2 (2 up, 0 down); PMID 30265861
- MMP13 (matrix metallopeptidase 13): ExTRI2; PMID 28446749
- MUC4 (mucin 4, cell surface associated): NTNU Curated; PMID 12855694
- TRPV2 (transient receptor potential cation channel subfamily V member 2): ExTRI2 (4 up, 0 down); PMID 35813298
- CCL2 (C-C motif chemokine ligand 2): ExTRI2 (2 up, 0 down); PMID 33099574
- DHRS2 (dehydrogenase/reductase 2): ExTRI2, GOA; PMID 19443906
- LHX1 (LIM homeobox 1): ExTRI2; PMID 21816850
- PTGS2 (prostaglandin-endoperoxide synthase 2): ExTRI2, NTNU Curated (2 up, 0 down); PMID 18492810
- SOX10 (SRY-box transcription factor 10): ExTRI2; PMID 30322923
- SFTPC (surfactant protein C): TFactS, NTNU Curated; PMID 16613858
- GFRA1 (GDNF family receptor alpha 1): ExTRI2; PMID 18032421
- TH (tyrosine hydroxylase): ExTRI2; PMID 24710089, 20610757
- NID1 (nidogen 1): ExTRI2; PMID 25924802
- CXCL2 (C-X-C motif chemokine ligand 2): CytReg; PMID 24486067
- OLIG2 (oligodendrocyte transcription factor 2): ExTRI2; PMID 30322923
- IL17A (interleukin 17A): ExTRI2, CytReg (3 up, 0 down); PMID 24486067
- SNAI2 (snail family transcriptional repressor 2): ExTRI2 (2 up, 0 down); PMID 37649213
- TGFB1 (transforming growth factor beta 1): ExTRI2 (2 up, 0 down); PMID 37656259
- CCND1 (cyclin D1): ExTRI2; PMID 28968951
- MMP9 (matrix metallopeptidase 9): ExTRI2; PMID 28968951
- NEFL (neurofilament light chain): ExTRI2; PMID 26876757
- IL9 (interleukin 9): ExTRI2 (2 up, 0 down); PMID 36637217, 27496971
- NEFM (neurofilament medium chain): ExTRI2; PMID 26876757
- MMP2 (matrix metallopeptidase 2): ExTRI2, TRRUST (6 up, 0 down); PMID 22968857, 25145279, 28968951, 17638886
- SOX9 (SRY-box transcription factor 9): ExTRI2; PMID 29532564
- SKA1 (spindle and kinetochore associated complex subunit 1): ExTRI2 (4 up, 0 down); PMID 35813298
- MMP14 (matrix metallopeptidase 14): ExTRI2; PMID 19898483
- TET2 (tet methylcytosine dioxygenase 2): ExTRI2; PMID 29445086
- SLC17A8 (solute carrier family 17 member 8): ExTRI2 (3 up, 0 down); PMID 26876757
- TCF15 (transcription factor 15): ExTRI2; PMID 26224636
- IL21 (interleukin 21): CytReg; PMID 24486067
- FGFR2 (fibroblast growth factor receptor 2): ExTRI2 (2 up, 0 down); PMID 33159233
- BCL6B (BCL6B transcription repressor): ExTRI2; PMID 33107118
- CXCR4 (C-X-C motif chemokine receptor 4): ExTRI2, NTNU Curated (4 up, 0 down); PMID 21816850, 24204802, 19898483
- GBX2 (gastrulation brain homeobox 2): ExTRI2; PMID 26224636
- IFNG (interferon gamma): NTNU Curated; PMID 10097133
- MYB (MYB proto-oncogene, transcription factor): ExTRI2; PMID 19898483
- MBOAT4 (membrane bound ghrelin O-acyltransferase MBOAT4): ExTRI2; PMID 30735697
- NUPR1 (nuclear protein 1, transcriptional regulator): ExTRI2; PMID 25924802
- RET (ret proto-oncogene): ExTRI2 (3 up, 0 down); PMID 29321660, 19369650
- FOXM1 (forkhead box M1): ExTRI2; PMID 22589409
- STAT4 (signal transducer and activator of transcription 4): ExTRI2; PMID 31628427
- CLDN5 (claudin 5): ExTRI2, GEREDB (4 up, 0 down); PMID 19571261
- GAP43 (growth associated protein 43): ExTRI2 (2 up, 0 down); PMID 26876757
- CTBP1 (C-terminal binding protein 1): ExTRI2 (2 up, 0 down); PMID 34887384
- CAV1 (caveolin 1): NTNU Curated (2 up, 0 down); PMID 15138262, 17390339
- CXCL5 (C-X-C motif chemokine ligand 5): CytReg; PMID 20799334
- ICAM1 (intercellular adhesion molecule 1): TRRUST, GOA, NTNU Curated (5 up, 0 down); PMID 9572487, 15857832
- PAK3 (p21 (RAC1) activated kinase 3): ExTRI2; PMID 37876309
- CCL15 (C-C motif chemokine ligand 15): ExTRI2; PMID 24204802, 20799334
- FOS (Fos proto-oncogene, AP-1 transcription factor subunit): ExTRI2; PMID 37876309
- OLIG1 (oligodendrocyte transcription factor 1): ExTRI2; PMID 30322923
- PIK3CA (phosphatidylinositol-4,5-bisphosphate 3-kinase catalytic subunit alpha): ExTRI2; PMID 32325133
- IL10 (interleukin 10): ExTRI2, CytReg (6 up, 0 down); PMID 28100679
- CDH5 (cadherin 5): ExTRI2; PMID 36517864
- CCL7 (C-C motif chemokine ligand 7): CytReg; PMID 20799334
- NOX1 (NADPH oxidase 1): ExTRI2; PMID 30940732
- PARG (poly(ADP-ribose) glycohydrolase): NTNU Curated; PMID 22915039
- CXCL12 (C-X-C motif chemokine ligand 12): CytReg, NTNU Curated (5 up, 0 down); PMID 19301256

Repressed targets (17):
- ATM (ATM serine/threonine kinase): ExTRI2 (1 up, 1 down); PMID 34716308
- CDH1 (cadherin 1): ExTRI2 (0 up, 2 down); PMID 22266854, 31867269, 28446749
- CDH2 (cadherin 2): ExTRI2; PMID 26028032
- CDKN1A (cyclin dependent kinase inhibitor 1A): ExTRI2 (0 up, 2 down); PMID 33931578
- DUX4 (double homeobox 4): ExTRI2; PMID 33983905
- E2F1 (E2F transcription factor 1): ExTRI2; PMID 37876309, 36853730
- FGF5 (fibroblast growth factor 5): ExTRI2; PMID 29445086
- IL17F (interleukin 17F): ExTRI2, CytReg (1 up, 2 down); PMID 24486067
- IL6 (interleukin 6): ExTRI2; PMID 34716308
- NAT9 (N-acetyltransferase 9): ExTRI2; PMID 36695606
- NEUROG2 (neurogenin 2): ExTRI2 (0 up, 6 down); PMID 31273540
- NPY (neuropeptide Y): ExTRI2; PMID 10260019
- POMC (proopiomelanocortin): ExTRI2 (0 up, 5 down); PMID 10554359
- PSEN1 (presenilin 1): ExTRI2, NTNU Curated (2 up, 2 down); PMID 17126306, 17489097, 15560789
- S100A4 (S100 calcium binding protein A4): ExTRI2; PMID 12799648
- SHH (sonic hedgehog signaling molecule): ExTRI2, NTNU Curated (0 up, 4 down); PMID 20826535, 19386269
- TERT (telomerase reverse transcriptase): ExTRI2 (2 up, 1 down); PMID 31452441

Targets with no sign in the literature, given a positive sign by the database's default rules (13):
- PCNA (proliferating cell nuclear antigen): ExTRI2; PMID 37876309
- SPP1 (secreted phosphoprotein 1): ExTRI2; PMID 35849803
- DUSP6 (dual specificity phosphatase 6): ExTRI2; PMID 37398419
- LTF (lactotransferrin): NTNU Curated; PMID 15525592
- GATA6 (GATA binding protein 6): ExTRI2; PMID 29445086
- ADIPOQ (adiponectin, C1Q and collagen domain containing): ExTRI2; PMID 22449616
- ZEB1 (zinc finger E-box binding homeobox 1): ExTRI2; PMID 22266854
- MMP15 (matrix metallopeptidase 15): ExTRI2; PMID 26028032
- INS (insulin): ExTRI2; PMID 24190582, 37876309
- WT1 (WT1 transcription factor): NTNU Curated; PMID 21184241
- MAF (MAF bZIP transcription factor): ExTRI2; PMID 28855737
- CDK6 (cyclin dependent kinase 6): ExTRI2; PMID 32413516
- GHRL (ghrelin and obestatin prepropeptide): ExTRI2; PMID 30735697
